Pathway figure: Long Noncoding RNA 00472: A Novel Biomarker in Human Diseases
Paper: Long Noncoding RNA 00472: A Novel Biomarker in Human Diseases. Dan-yang Ren, et al. Front Pharmacol. 2021;12:726908. PMC8722734, F3
Possible Homo sapiens genes, matched automatically to the figure's text: FOXO3, BID, PDCD4, LINC00472, MCM6, MIR4270, DEDD, FOXO1, MIR300, KLLN
Possible Mus musculus genes, matched automatically to the figure's text: Foxo3, Bid, Pdcd4, Mcm6, Dedd, Foxo1

Caption: LINC00472 regulation of cell growth, and invasion. Through the ceRNA axis, LINC00472 regulates cancer cell growth and invasion. Regulation of the LINC00472/miR-141/PDCD4 pathway in BC enhances cell growth, invasion, drug sensitivity and apoptosis; LINC00472 inhibits BC cell proliferation, invasion, and metastasis by regulating the MCM6/MEK/ERK pathway; LINC00472 promotes DEDD expressions by sponging miR-24-3p, inhibiting LUAD cell proliferation and inducing apoptosis; Effects of LINC00472 on LC cell viability, migration, invasion, and EMT are attributed to direct targeting of miR-196b-5p; Overexpressed LINC00472 upregulates KLLN, inhibiting NSCLC cell proliferation, invasion, and EMT via the downregulation of miR-149-3p and miR-4270; LINC00472 inhibits EMT by binding to YBX1, which affects the mechanical properties of cells, ultimately inhibiting their abilities to invade and metastasize; The miR-93-5p/PDCD4 pathway mediates the suppressive functions of LINC00472 in HCC cells; LINC00472 promotes osteosarcoma tumorigenesis by suppressing FOXO1 expressions via miR-300; In CRC, LINC00472 inhibits proliferation and initiates apoptosis by increasing PDCD4 expressions through sponging miR-196a; In PC, silencing of LINC00472 suppressed the levels of BID via miR-23a-3p/FOXO3, which promoted PC cell proliferation while inhibiting their apoptosis.
